Pathway figure: Biological function of MXRAs
Paper: Matrix Remodeling Associated Genes (MXRAs): structural diversity, functional significance, and therapeutic potential in tumor microenvironments. Chao Zeng, et al. Discov Oncol. 2025 Dec;16(NA). PMC12092922, F2
Possible Homo sapiens genes, matched automatically to the figure's text: CASK, ILK, SRC, PDLIM1, RHO, KIF21A, MMRN2, IGFBP7, TIMP1, FN1, EGFR, MXRA7

Caption: Biological function of MXRAs. MXRA1, through its C-terminal PDZ-binding motif (PBM) that interacts with proteins like nNOS, CASK, Homer 1, PISP, and PDLIM1 to modulate calcium signaling, and its calmodulin-binding domain (CBD) that regulates calcium ion activity via calmodulin interaction, maintains intracellular and extracellular calcium homeostasis, inhibits the Calcineurin (CaN)/nuclear factor of activated T cells (NFAT) pathway (downregulating RCAN1.4 and COX-2 to impair angiogenesis); MXRA2, through its C-terminal CH2 domain that binds integrin-linked kinase (ILK) to activate integrin signaling, remodel the actin cytoskeleton, and modulate cell adhesion/migration (via a conserved paxillin-binding subdomain (PBS) interacting with paxillin’s LD motif to connect integrins and ECM, an absence of the C-terminal fragment impairs MXRA2 function); and its N-terminal region containing cyclin B1/Cdc2 phosphorylation sites, a tyrosine phosphorylation site, and PKC/casein kinase II phosphorylation sequences activated by the ERK pathway to regulate Rho family signaling and cell spreading/movement/migration (inhibited by MEK1 inhibition via UO126), directly interacts with Rac (deficiency augmenting Rac activation and lamellipodia formation) and activates Src or promotes phosphorylation of p21-activated kinase (PAK) and p38 MAPK to degrade ECM and initiate metastasis; MXRA3 modulates cell migration by forming an MXRA3-talin complex (KN motif-mediated interaction with talin’s R7 domain) that is recruited to adhesion plaques (β-integrins) to induce structural modifications and competitively inhibit integrin-actomyosin interactions (reducing adhesion strength/traction), recognizes KIF21A (ANK domains) to inhibit microtubule growth and influence cell transport/cytoskeleton maintenance/cellular development, regulates Rho GTPase activity (reducing podocyte migration by increasing GTP-bound RhoA), inhibits NF-κB p65 while enhancing VEGF/bFGF expression to benefit myocardial infarction, suppresses inflammation in a Parkinson’s disease astrocyte model (reducing TNF-α/IL-1β secretion, decreasing oxidative stress, and enhancing antioxidant enzyme activity), and attenuates apoptosis in sepsis-related acute lung injury by interacting with HSP70 to inhibit AIF release. MXRA4, existing in soluble form (secreted by HUVECs as a serum complement C1q receptor) and membrane-bound form, exhibits pro-angiogenic capabilities by forming complexes with MMRN2 or IGFBP7 to activate VEGF-A/TGF-β2 signaling pathways and enhance tumor angiogenesis; MXRA5, activating the MAPK signaling pathway to promote cell proliferation and invasion in osteoarthritis cartilage/synovial fluid, appears to protect against kidney tissue injury by promoting an anti-inflammatory/anti-fibrotic response (linked to the TGF-β pathway by inhibiting chemokine/fibronectin expression to alleviate inflammation/fibrosis); MXRA6, with key functional SH2/PTB domains that bind tyrosine-phosphorylated proteins (PI3K, EGFR, FAK) to initiate PTK-mediated signaling for cell growth/polarization/migration and interact with integrin β subunits to modulate cell adhesion/migration/proliferation, regulates Rho GTPase activity by interacting with DLC1 to activate the Hippo signaling pathway (impacting cell proliferation/EMT/tumor progression), interacts with PP1α via the ABD I region to govern cell polarization/migration/invasion, and potentially influences cytoskeletal organization/membrane dynamics/intracellular signaling; MXRA7 modulates inflammatory responses (exacerbating liver injury by enhancing matrix remodeling genes FN1/TIMP1), and regulates other physiological processes (inhibiting corneal neovascularization/promoting skin wound healing); MXRA8, with its extracellular domain facilitating intercellular adhesion by interacting with integrin αvβ3 (directly impeding integrin αv/β3 heterodimerization, with genetic deletion upregulating osteoclast-related Ig-like receptors/integrin αvβ3 and negatively modulating osteoclast differentiation), suppresses integrin αvβ3/FAK signaling and inhibits angiogenesis upon overexpression in HUVECs, and functions as a key receptor for arthritis-causing alphaviruses by interacting with viral E2-E1 heterodimers to promote viral entry
